Organism: Drosophila melanogaster
Source: FlyPhoneDB2

Ligand -> receptor pairs (+ joins subunits):
Actbeta -> babo (high rank; annotation)
daw -> babo (high rank; annotation)
dpp -> babo (high rank; annotation)
gbb -> babo (high rank; annotation)
myo -> babo (high rank; annotation)
mav -> babo (high rank; annotation)
daw -> put (high rank; annotation)
dpp -> put (high rank; annotation)
gbb -> put (high rank; annotation)
scw -> put (high rank; annotation)
dpp -> sax (high rank; annotation)
gbb -> sax (high rank; annotation)
scw -> sax (high rank; annotation)
Actbeta -> tkv (high rank; annotation)
daw -> tkv (high rank; annotation)
dpp -> tkv (high rank; annotation)
gbb -> tkv (high rank; annotation)
myo -> tkv (high rank; annotation)
scw -> tkv (high rank; annotation)
Actbeta -> put (high rank; annotation)
myo -> wit (high rank; annotation)
gbb -> wit (high rank; annotation)
myo -> put (high rank; annotation)
mav -> put (high rank; annotation)
mav -> sax (high rank; annotation)
mav -> tkv (high rank; annotation)
mav -> wit (high rank; annotation)
daw -> wit (high rank; annotation)
Actbeta -> wit (high rank; annotation)
scw -> wit (high rank; annotation)
dpp -> wit (high rank; annotation)

Ligand-side genes: Actbeta (Inhibin beta chain); daw (Protein dawdle); dpp (Protein decapentaplegic); gbb (Protein 60A); mav; myo; scw (Protein screw)
Receptor genes: babo (Receptor protein serine/threonine kinase babo); put (Receptor protein serine/threonine kinase put); sax; tkv; wit

Signalling family: TGF beta signaling pathway